Transport, Inner Membrane in Escherichia coli DH5[alpha] (part 2 of 2)
Subsystem of iEC1368_DH5a, a genome-scale metabolic model of Escherichia coli DH5[alpha]. It holds 332 reactions and 243 genes.
The model file names no subsystems; reactions are grouped by the subsystem or pathway that their identifiers have in BiGG, VMH, KEGG or MetaCyc, so a group may be only a fragment of its pathway.

reaction | equation | compartment | EC | gene rule | PMID
Na+/glutamate symport (periplasm) | L-Glutamate [periplasm] + Sodium [periplasm] => L-Glutamate [cytosol] + Sodium [cytosol] | several | - | GltS [locus_1900] | -
Lipoate transport via proton symport (periplasm) | H+ [periplasm] + Lipoate [periplasm] => H+ [cytosol] + Lipoate [cytosol] | several | - | - | -
L-Lyxose transport via proton symport (periplasm) | H+ [periplasm] + L-Lyxose [periplasm] => H+ [cytosol] + L-Lyxose [cytosol] | several | - | RhaT [locus_2854] | -
D-Malate transport via proton symport (2 H) (periplasm) | 2 H+ [periplasm] + D-Malate [periplasm] => 2 H+ [cytosol] + D-Malate [cytosol] | several | - | DctA [locus_2928] | -
Glyceraldehyde facilitated diffusion (periplasm) | D-Glyceraldehyde [periplasm] <=> D-Glyceraldehyde [cytosol] | several | - | GlpF [locus_2874] | -
Maltohexaose transport via ABC system (periplasm) | ATP [cytosol] + H2O [cytosol] + Maltohexaose [periplasm] => ADP [cytosol] + H+ [cytosol] + Maltohexaose [cytosol] + Phosphate [cytosol] | several | - | MalE [locus_1050] and MalF [locus_1049] and MalG [locus_1048] and MalK [locus_1051] | -
Maltopentaose transport via ABC system (periplasm) | ATP [cytosol] + H2O [cytosol] + Maltopentaose [periplasm] => ADP [cytosol] + H+ [cytosol] + Maltopentaose [cytosol] + Phosphate [cytosol] | several | - | MalE [locus_1050] and MalF [locus_1049] and MalG [locus_1048] and MalK [locus_1051] | -
Glycine betaine transport via ABC system (periplasm) | ATP [cytosol] + Glycine betaine [periplasm] + H2O [cytosol] => ADP [cytosol] + Glycine betaine [cytosol] + H+ [cytosol] + Phosphate [cytosol] | several | - | YehW [locus_2561] and YehX [locus_2560] and YehY [locus_2559] and OsmF [locus_2558] | -
Maltotriose transport via ABC system (periplasm) | ATP [cytosol] + H2O [cytosol] + Maltotriose [periplasm] => ADP [cytosol] + H+ [cytosol] + Maltotriose [cytosol] + Phosphate [cytosol] | several | 3.6.3 | MalE [locus_1050] and MalF [locus_1049] and MalG [locus_1048] and MalK [locus_1051] | -
Glycine betaine transport via proton symport (periplasm) | Glycine betaine [periplasm] + H+ [periplasm] => Glycine betaine [cytosol] + H+ [cytosol] | several | - | YeaV [locus_583] or ProP [locus_1140] | -
Mannose-6-phosphate transport via phosphate antiport (periplasm) | D-Mannose 6-phosphate [periplasm] + 2 Phosphate [cytosol] => D-Mannose 6-phosphate [cytosol] + 2 Phosphate [periplasm] | several | - | UhpT [locus_1885] | -
Maltotetraose transport via ABC system (periplasm) | ATP [cytosol] + H2O [cytosol] + Maltotetraose [periplasm] => ADP [cytosol] + H+ [cytosol] + Maltotetraose [cytosol] + Phosphate [cytosol] | several | 3.6.3 | MalE [locus_1050] and MalF [locus_1049] and MalG [locus_1048] and MalK [locus_1051] | -
2-O-alpha-mannosyl-D-glycerate transport via PEP:Pyr PTS (periplasm) | 2(alpha-D-Mannosyl)-D-glycerate [periplasm] + Phosphoenolpyruvate [cytosol] => 2(alpha-D-Mannosyl-6-phosphate)-D-glycerate [cytosol] + Pyruvate [cytosol] | several | - | MngA [locus_26] and PtsH [locus_1412] and PtsI [locus_1411] | -
Maltose transport via ABC system (periplasm) | ATP [cytosol] + H2O [cytosol] + Maltose [periplasm] => ADP [cytosol] + H+ [cytosol] + Maltose [cytosol] + Phosphate [cytosol] | several | 3.6.3.19 | MalE [locus_1050] and MalF [locus_1049] and MalG [locus_1048] and MalK [locus_1051] | -
Maltose transport via PEP:Pyr PTS (periplasm) | Maltose [periplasm] + Phosphoenolpyruvate [cytosol] => Maltose 6'-phosphate [cytosol] + Pyruvate [cytosol] | several | - | Crr [locus_1410] and MalX [locus_769] and PtsH [locus_1412] and PtsI [locus_1411] | -
D-mannose transport via PEP:Pyr PTS (periplasm) | D-Mannose [periplasm] + Phosphoenolpyruvate [cytosol] => D-Mannose 6-phosphate [cytosol] + Pyruvate [cytosol] | several | - | ManX [locus_565] and ManY [locus_564] and ManZ [locus_563] and PtsH [locus_1412] and PtsI [locus_1411] | -
Sn-Glycerol 2-phosphate transport via ABC system (periplasm) | ATP [cytosol] + Glycerol 2-phosphate [periplasm] + H2O [cytosol] => ADP [cytosol] + Glycerol 2-phosphate [cytosol] + H+ [cytosol] + Phosphate [cytosol] | several | - | UgpA [locus_3972] and UgpB [locus_3971] and UgpC [locus_3974] and UgpE [locus_3973] | -
Sn-Glycerol 3-phosphate transport via ABC system (periplasm) | ATP [cytosol] + Glycerol 3-phosphate [periplasm] + H2O [cytosol] => ADP [cytosol] + Glycerol 3-phosphate [cytosol] + H+ [cytosol] + Phosphate [cytosol] | several | 3.6.3.20 | UgpA [locus_3972] and UgpB [locus_3971] and UgpC [locus_3974] and UgpE [locus_3973] | -
Glycerol-3-phosphate : phosphate antiporter (periplasm) | Glycerol 3-phosphate [periplasm] + Phosphate [cytosol] => Glycerol 3-phosphate [cytosol] + Phosphate [periplasm] | several | - | GlpT [locus_975] | -
D-glycerate transport via proton symport, reversible (periplasm) | (R)-Glycerate [periplasm] + H+ [periplasm] <=> (R)-Glycerate [cytosol] + H+ [cytosol] | several | - | GudP [locus_481] or GarP [locus_1709] | -
Methanol reversible transport via diffusion (periplasm) | Methanol [periplasm] <=> Methanol [cytosol] | several | - | none (spontaneous) | -
D-methionine transport via ABC system (periplasm) | ATP [cytosol] + H2O [cytosol] + D-Methionine [periplasm] => ADP [cytosol] + H+ [cytosol] + D-Methionine [cytosol] + Phosphate [cytosol] | several | - | MetI [locus_1433] and MetN [locus_1432] and MetQ [locus_1434] | -
L-methionine S-oxide transport via ABC system (periplasm) | ATP [cytosol] + H2O [cytosol] + L-Methionine Sulfoxide [periplasm] => ADP [cytosol] + H+ [cytosol] + L-Methionine Sulfoxide [cytosol] + Phosphate [cytosol] | several | - | - | -
L-methionine R-oxide transport via ABC system (periplasm) | ATP [cytosol] + H2O [cytosol] + L-methionine-R-sulfoxide [periplasm] => ADP [cytosol] + H+ [cytosol] + L-methionine-R-sulfoxide [cytosol] + Phosphate [cytosol] | several | - | - | -
Mannitol transport via PEP:Pyr PTS (periplasm) | D-Mannitol [periplasm] + Phosphoenolpyruvate [cytosol] => D-Mannitol 1-phosphate [cytosol] + Pyruvate [cytosol] | several | - | MtlA [locus_1955] and PtsH [locus_1412] and PtsI [locus_1411] | -
Manganese (Mn+2) transport in via proton symport (periplasm) | H+ [periplasm] + Manganese [periplasm] => H+ [cytosol] + Manganese [cytosol] | several | - | MntH [locus_813] | -
L-methionine transport via ABC system (periplasm) | ATP [cytosol] + H2O [cytosol] + L-Methionine [periplasm] => ADP [cytosol] + H+ [cytosol] + L-Methionine [cytosol] + Phosphate [cytosol] | several | - | MetI [locus_1433] and MetN [locus_1432] and MetQ [locus_1434] | -
Nicotinic acid uptake (periplasm) | Nicotinate [periplasm] => Nicotinate [cytosol] | several | - | - | -
Methanesulfonate transport via ABC system (periplasm) | ATP [cytosol] + H2O [cytosol] + Methanesulfonate [periplasm] => ADP [cytosol] + H+ [cytosol] + Methanesulfonate [cytosol] + Phosphate [cytosol] | several | - | SsuA [locus_233] and SsuB [locus_230] and SsuC [locus_231] | -
Orotate transport via proton symport (2 H) (periplasm) | 2 H+ [periplasm] + Orotate [periplasm] => 2 H+ [cytosol] + Orotate [cytosol] | several | - | DctA [locus_2928] | -
Phosphatidate transport via ABC system (n-C12:0, periplasm) | ATP [cytosol] + H2O [cytosol] + 1,2-didodecanoyl-sn-glycerol 3-phosphate [cytosol] => ADP [cytosol] + H+ [cytosol] + 1,2-didodecanoyl-sn-glycerol 3-phosphate [periplasm] + Phosphate [cytosol] | several | - | MsbA [locus_209] | -
Phosphatidate transport via ABC system (n-C14:0, periplasm) | ATP [cytosol] + H2O [cytosol] + 1,2-ditetradecanoyl-sn-glycerol 3-phosphate [cytosol] => ADP [cytosol] + H+ [cytosol] + 1,2-ditetradecanoyl-sn-glycerol 3-phosphate [periplasm] + Phosphate [cytosol] | several | - | MsbA [locus_209] | -
Phosphatidate transport via ABC system (n-C14:1, periplasm) | ATP [cytosol] + H2O [cytosol] + 1,2-ditetradec-7-enoyl-sn-glycerol 3-phosphate [cytosol] => ADP [cytosol] + H+ [cytosol] + 1,2-ditetradec-7-enoyl-sn-glycerol 3-phosphate [periplasm] + Phosphate [cytosol] | several | - | MsbA [locus_209] | -
Phosphatidate transport via ABC system (n-C16:0, periplasm) | ATP [cytosol] + H2O [cytosol] + 1,2-dihexadecanoyl-sn-glycerol 3-phosphate [cytosol] => ADP [cytosol] + H+ [cytosol] + 1,2-dihexadecanoyl-sn-glycerol 3-phosphate [periplasm] + Phosphate [cytosol] | several | - | MsbA [locus_209] | -
Phosphatidate transport via ABC system (n-C16:1, periplasm) | ATP [cytosol] + H2O [cytosol] + 1,2-dihexadec-9-enoyl-sn-glycerol 3-phosphate [cytosol] => ADP [cytosol] + H+ [cytosol] + 1,2-dihexadec-9-enoyl-sn-glycerol 3-phosphate [periplasm] + Phosphate [cytosol] | several | - | MsbA [locus_209] | -
Phosphatidate transport via ABC system (n-C18:0, periplasm) | ATP [cytosol] + H2O [cytosol] + 1,2-dioctadecanoyl-sn-glycerol 3-phosphate [cytosol] => ADP [cytosol] + H+ [cytosol] + 1,2-dioctadecanoyl-sn-glycerol 3-phosphate [periplasm] + Phosphate [cytosol] | several | - | MsbA [locus_209] | -
Phosphatidate transport via ABC system (n-C18:1, periplasm) | ATP [cytosol] + H2O [cytosol] + 1,2-dioctadec-11-enoyl-sn-glycerol 3-phosphate [cytosol] => ADP [cytosol] + H+ [cytosol] + 1,2-dioctadec-11-enoyl-sn-glycerol 3-phosphate [periplasm] + Phosphate [cytosol] | several | - | MsbA [locus_209] | -
Phenylacetaldehyde reversible transport via proton symport (periplasm) | H+ [periplasm] + Phenylacetaldehyde [periplasm] <=> H+ [cytosol] + Phenylacetaldehyde [cytosol] | several | - | - | -
Phosphatidylethanolamine transport via ABC system (n-C12:0, periplasm) | ATP [cytosol] + H2O [cytosol] + Phosphatidylethanolamine (didodecanoyl, n-C12:0) [cytosol] => ADP [cytosol] + H+ [cytosol] + Phosphatidylethanolamine (didodecanoyl, n-C12:0) [periplasm] + Phosphate [cytosol] | several | - | MsbA [locus_209] | -
Phosphatidylethanolamine transport via ABC system (n-C14:0, periplasm) | ATP [cytosol] + H2O [cytosol] + Phosphatidylethanolamine (ditetradecanoyl, n-C14:0) [cytosol] => ADP [cytosol] + H+ [cytosol] + Phosphatidylethanolamine (ditetradecanoyl, n-C14:0) [periplasm] + Phosphate [cytosol] | several | - | MsbA [locus_209] | -
Phosphatidylethanolamine transport via ABC system (n-C14:1, periplasm) | ATP [cytosol] + H2O [cytosol] + Phosphatidylethanolamine (ditetradec-7-enoyl, n-C14:1) [cytosol] => ADP [cytosol] + H+ [cytosol] + Phosphatidylethanolamine (ditetradec-7-enoyl, n-C14:1) [periplasm] + Phosphate [cytosol] | several | - | MsbA [locus_209] | -
Phosphatidylethanolamine transport via ABC system (n-C16:0, periplasm) | ATP [cytosol] + H2O [cytosol] + Phosphatidylethanolamine (dihexadecanoyl, n-C16:0) [cytosol] => ADP [cytosol] + H+ [cytosol] + Phosphatidylethanolamine (dihexadecanoyl, n-C16:0) [periplasm] + Phosphate [cytosol] | several | - | MsbA [locus_209] | -
Phosphatidylethanolamine transport via ABC system (n-C16:1, periplasm) | ATP [cytosol] + H2O [cytosol] + Phosphatidylethanolamine (dihexadec-9enoyl, n-C16:1) [cytosol] => ADP [cytosol] + H+ [cytosol] + Phosphatidylethanolamine (dihexadec-9enoyl, n-C16:1) [periplasm] + Phosphate [cytosol] | several | - | MsbA [locus_209] | -
Phosphatidylethanolamine transport via ABC system (n-C18:0, periplasm) | ATP [cytosol] + H2O [cytosol] + Phosphatidylethanolamine (dioctadecanoyl, n-C18:0) [cytosol] => ADP [cytosol] + H+ [cytosol] + Phosphatidylethanolamine (dioctadecanoyl, n-C18:0) [periplasm] + Phosphate [cytosol] | several | - | MsbA [locus_209] | -
Phosphatidylethanolamine transport via ABC system (n-C18:1, periplasm) | ATP [cytosol] + H2O [cytosol] + Phosphatidylethanolamine (dioctadec-11-enoyl, n-C18:1) [cytosol] => ADP [cytosol] + H+ [cytosol] + Phosphatidylethanolamine (dioctadec-11-enoyl, n-C18:1) [periplasm] + Phosphate [cytosol] | several | - | MsbA [locus_209] | -
L-phenylalanine reversible transport via proton symport (periplasm) | H+ [periplasm] + L-Phenylalanine [periplasm] <=> H+ [cytosol] + L-Phenylalanine [cytosol] | several | - | YddG [locus_3929] or AroP [locus_1525] or PheP [locus_4168] | -
Phosphatidylglycerol transport via ABC system (n-C12:0, periplasm) | ATP [cytosol] + H2O [cytosol] + Phosphatidylglycerol (didodecanoyl, n-C12:0) [cytosol] => ADP [cytosol] + H+ [cytosol] + Phosphatidylglycerol (didodecanoyl, n-C12:0) [periplasm] + Phosphate [cytosol] | several | - | MsbA [locus_209] | -
Phosphatidylglycerol transport via ABC system (n-C14:0, periplasm) | ATP [cytosol] + H2O [cytosol] + Phosphatidylglycerol (ditetradecanoyl, n-C14:0) [cytosol] => ADP [cytosol] + H+ [cytosol] + Phosphatidylglycerol (ditetradecanoyl, n-C14:0) [periplasm] + Phosphate [cytosol] | several | - | MsbA [locus_209] | -
Phosphatidylglycerol transport via ABC system (n-C14:1, periplasm) | ATP [cytosol] + H2O [cytosol] + Phosphatidylglycerol (ditetradec-7-enoyl, n-C14:1) [cytosol] => ADP [cytosol] + H+ [cytosol] + Phosphatidylglycerol (ditetradec-7-enoyl, n-C14:1) [periplasm] + Phosphate [cytosol] | several | - | MsbA [locus_209] | -
Phosphatidylglycerol transport via ABC system (n-C16:0, periplasm) | ATP [cytosol] + H2O [cytosol] + Phosphatidylglycerol (dihexadecanoyl, n-C16:0) [cytosol] => ADP [cytosol] + H+ [cytosol] + Phosphatidylglycerol (dihexadecanoyl, n-C16:0) [periplasm] + Phosphate [cytosol] | several | - | MsbA [locus_209] | -
Phosphatidylglycerol transport via ABC system (n-C16:1, periplasm) | ATP [cytosol] + H2O [cytosol] + Phosphatidylglycerol (dihexadec-9-enoyl, n-C16:1) [cytosol] => ADP [cytosol] + H+ [cytosol] + Phosphatidylglycerol (dihexadec-9-enoyl, n-C16:1) [periplasm] + Phosphate [cytosol] | several | - | MsbA [locus_209] | -
Phosphatidylglycerol transport via ABC system (n-C18:0, periplasm) | ATP [cytosol] + H2O [cytosol] + Phosphatidylglycerol (dioctadecanoyl, n-C18:0) [cytosol] => ADP [cytosol] + H+ [cytosol] + Phosphatidylglycerol (dioctadecanoyl, n-C18:0) [periplasm] + Phosphate [cytosol] | several | - | MsbA [locus_209] | -
Phosphatidylglycerol transport via ABC system (n-C18:1, periplasm) | ATP [cytosol] + H2O [cytosol] + Phosphatidylglycerol (dioctadec-11-enoyl, n-C18:1) [cytosol] => ADP [cytosol] + H+ [cytosol] + Phosphatidylglycerol (dioctadec-11-enoyl, n-C18:1) [periplasm] + Phosphate [cytosol] | several | - | MsbA [locus_209] | -
Phosphatidylglycerophosphate transport via ABC system (n-C12:0, periplasm) | ATP [cytosol] + H2O [cytosol] + Phosphatidylglycerophosphate (didodecanoyl, n-C12:0) [cytosol] => ADP [cytosol] + H+ [cytosol] + Phosphatidylglycerophosphate (didodecanoyl, n-C12:0) [periplasm] + Phosphate [cytosol] | several | - | MsbA [locus_209] | -
Phosphatidylglycerophosphate transport via ABC system (n-C14:0, periplasm) | ATP [cytosol] + H2O [cytosol] + Phosphatidylglycerophosphate (ditetradecanoyl, n-C14:0) [cytosol] => ADP [cytosol] + H+ [cytosol] + Phosphatidylglycerophosphate (ditetradecanoyl, n-C14:0) [periplasm] + Phosphate [cytosol] | several | - | MsbA [locus_209] | -
Phosphatidylglycerophosphate transport via ABC system (n-C14:1, periplasm) | ATP [cytosol] + H2O [cytosol] + Phosphatidylglycerophosphate (ditetradec-7-enoyl, n-C14:1) [cytosol] => ADP [cytosol] + H+ [cytosol] + Phosphatidylglycerophosphate (ditetradec-7-enoyl, n-C14:1) [periplasm] + Phosphate [cytosol] | several | - | MsbA [locus_209] | -
Phosphatidylglycerophosphate transport via ABC system (n-C16:0, periplasm) | ATP [cytosol] + H2O [cytosol] + Phosphatidylglycerophosphate (dihexadecanoyl, n-C16:0) [cytosol] => ADP [cytosol] + H+ [cytosol] + Phosphatidylglycerophosphate (dihexadecanoyl, n-C16:0) [periplasm] + Phosphate [cytosol] | several | - | MsbA [locus_209] | -
Phosphatidylglycerophosphate transport via ABC system (n-C16:1, periplasm) | ATP [cytosol] + H2O [cytosol] + Phosphatidylglycerophosphate (dihexadec-9-enoyl, n-C16:1) [cytosol] => ADP [cytosol] + H+ [cytosol] + Phosphatidylglycerophosphate (dihexadec-9-enoyl, n-C16:1) [periplasm] + Phosphate [cytosol] | several | - | MsbA [locus_209] | -
Phosphatidylglycerophosphate transport via ABC system (n-C18:0, periplasm) | ATP [cytosol] + H2O [cytosol] + Phosphatidylglycerophosphate (dioctadecanoyl, n-C18:0) [cytosol] => ADP [cytosol] + H+ [cytosol] + Phosphatidylglycerophosphate (dioctadecanoyl, n-C18:0) [periplasm] + Phosphate [cytosol] | several | - | MsbA [locus_209] | -
Phosphatidylglycerophosphate transport via ABC system (n-C18:1, periplasm) | ATP [cytosol] + H2O [cytosol] + Phosphatidylglycerophosphate (dioctadec-11-enoyl, n-C18:1) [cytosol] => ADP [cytosol] + H+ [cytosol] + Phosphatidylglycerophosphate (dioctadec-11-enoyl, n-C18:1) [periplasm] + Phosphate [cytosol] | several | - | MsbA [locus_209] | -
Pantothenate sodium symporter (periplasm) | Sodium [periplasm] + (R)-Pantothenate [periplasm] => Sodium [cytosol] + (R)-Pantothenate [cytosol] | several | - | PanF [locus_3603] | -
Protoheme transport via ABC system (periplasm) | ATP [cytosol] + H2O [cytosol] + Protoheme [cytosol] => ADP [cytosol] + H+ [cytosol] + Protoheme [periplasm] + Phosphate [cytosol] | several | 3.6.3.41 | CcmA [locus_1015] and CcmB [locus_1016] and CcmC [locus_1017] and CcmD [locus_1018] and CcmE [locus_1019] | -
Propanal transport via channel (periplasm) | Propanal [cytosol] <=> Propanal [periplasm] | several | - | - | -
Na+/Propionate symporter (periplasm) | Sodium [periplasm] + Propionate (n-C3:0) [periplasm] => Sodium [cytosol] + Propionate (n-C3:0) [cytosol] | several | - | PutP [locus_3799] | -
3-phenylpropionate transport via proton symport, reversible (periplasm) | H+ [periplasm] + Phenylpropanoate [periplasm] <=> H+ [cytosol] + Phenylpropanoate [cytosol] | several | - | HcaT [locus_1293] | -
Pyridoxamine import | Pyridoxamine [periplasm] => Pyridoxamine [cytosol] | several | - | - | -
Pyridoxine import | Pyridoxine [periplasm] => Pyridoxine [cytosol] | several | - | - | -
Pyridoxal import | Pyridoxal [periplasm] => Pyridoxal [cytosol] | several | - | - | -
L-Prolinylglycine (Pro-Gly) transport via ABC system (periplasm) | ATP [cytosol] + H2O [cytosol] + L-Prolinylglycine [periplasm] => ADP [cytosol] + H+ [cytosol] + Phosphate [cytosol] + L-Prolinylglycine [cytosol] | several | - | DppA [locus_2947] and DppB [locus_2945] and DppC [locus_2944] and DppD [locus_2943] and DppF [locus_2942] | -
L-proline transport via ABC system (periplasm) | ATP [cytosol] + H2O [cytosol] + L-Proline [periplasm] => ADP [cytosol] + H+ [cytosol] + Phosphate [cytosol] + L-Proline [cytosol] | several | - | ProV [locus_361] and ProW [locus_362] and ProX [locus_363] | -
L-proline reversible transport via proton symport (periplasm) | H+ [periplasm] + L-Proline [periplasm] <=> H+ [cytosol] + L-Proline [cytosol] | several | - | ProP [locus_1140] | -
Na+/Proline-L symporter (periplasm) | Sodium [periplasm] + L-Proline [periplasm] => Sodium [cytosol] + L-Proline [cytosol] | several | - | PutP [locus_3799] | -
Psicoselysine transport via proton symport (periplasm) | H+ [periplasm] + Psicoselysine [periplasm] => H+ [cytosol] + Psicoselysine [cytosol] | several | - | FrlA [locus_2672] | -
Quinate transport (periplasm) | Quinate [periplasm] <=> Quinate [cytosol] | several | - | - | -
D-ribose transport via ABC system (periplasm) | ATP [cytosol] + H2O [cytosol] + D-Ribose [periplasm] => ADP [cytosol] + H+ [cytosol] + Phosphate [cytosol] + D-Ribose [cytosol] | several | 3.6.3.17 | (YjfF [locus_3417] and YtfQ [locus_3414] and YtfR [locus_3415] and YtfT [locus_3416]) or (RbsA [locus_1799] and RbsB [locus_1797] and RbsC [locus_1798] and RbsD [locus_1800]) or (AlsA [locus_1115] and AlsB [locus_1116] and AlsC [locus_1114]) | -
L-rhamnose transport via proton symport (periplasm) | H+ [periplasm] + L-Rhamnose [periplasm] => H+ [cytosol] + L-Rhamnose [cytosol] | several | - | RhaT [locus_2854] | -
Putrescine transport via ABC system (periplasm) | ATP [cytosol] + H2O [cytosol] + Putrescine [periplasm] => ADP [cytosol] + H+ [cytosol] + Phosphate [cytosol] + Putrescine [cytosol] | several | 3.6.3.31 | (PotF [locus_148] and PotG [locus_149] and PotH [locus_150] and PotI [locus_151]) or (PotA [locus_2804] and PotB [locus_2803] and PotC [locus_2802] and PotD [locus_2801]) or (YdcS [locus_3525] and YdcT [locus_3524] and YdcU [locus_3523] and YdcV [locus_3522]) | -
Putrescine/ornithine antiporter (periplasm) | Ornithine [cytosol] + Putrescine [periplasm] <=> Ornithine [periplasm] + Putrescine [cytosol] | several | - | PotE [locus_3839] | -
Arginine/ornithine antiporter (periplasm) | L-Arginine [periplasm] + Ornithine [cytosol] <=> L-Arginine [cytosol] + Ornithine [periplasm] | several | - | YdgI [locus_785] | -
Arginine/agmatine antiport (periplasm) | Agmatine [cytosol] + L-Arginine [periplasm] <=> Agmatine [periplasm] + L-Arginine [cytosol] | several | - | AdiC [locus_1144] | -
L-arginine transport out via proton antiport (cytoplasm to periplasm) | L-Arginine [cytosol] + H+ [periplasm] => L-Arginine [periplasm] + H+ [cytosol] | several | - | ArgO [locus_2185] | -
L-arginine transport via ABC system (periplasm) | L-Arginine [periplasm] + ATP [cytosol] + H2O [cytosol] => ADP [cytosol] + L-Arginine [cytosol] + H+ [cytosol] + Phosphate [cytosol] | several | 3.6.3.21 | (ArgT [locus_899] and HisM [locus_902] and HisP [locus_903] and HisQ [locus_901]) or (ArtI [locus_157] and ArtJ [locus_154] and ArtM [locus_155] and ArtP [locus_158] and ArtQ [locus_156]) | -
Ornithine transport via ABC system (periplasm) | ATP [cytosol] + H2O [cytosol] + Ornithine [periplasm] => ADP [cytosol] + H+ [cytosol] + Ornithine [cytosol] + Phosphate [cytosol] | several | 3.6.3.21 | ArgT [locus_899] and HisM [locus_902] and HisP [locus_903] and HisQ [locus_901] | -
Putrescine transport in via proton symport | H+ [periplasm] + Putrescine [periplasm] => H+ [cytosol] + Putrescine [cytosol] | several | - | PuuP [locus_3225] or PotE [locus_3839] | -
NMN permease (periplasm) | NMN [periplasm] => NMN [cytosol] | several | - | PnuC [locus_41] | -
NMN transport via NMN glycohydrolase (periplasm) | H2O [cytosol] + NMN [periplasm] => H+ [cytosol] + Nicotinamide [cytosol] + Alpha-D-Ribose 5-phosphate [cytosol] | several | 3.2.2.14 | - | -
Shikimate transport in via proton symport (periplasm) | H+ [periplasm] + Shikimate [periplasm] => H+ [cytosol] + Shikimate [cytosol] | several | - | ShiA [locus_2113] | -
D-sorbitol transport via PEP:Pyr PTS (periplasm) | Phosphoenolpyruvate [cytosol] + D-Sorbitol [periplasm] => Pyruvate [cytosol] + D-Sorbitol 6-phosphate [cytosol] | several | - | PtsH [locus_1412] and PtsI [locus_1411] and SrlA [locus_387] and SrlB [locus_389] and SrlE [locus_388] | -
L-serine reversible transport via proton symport (periplasm) | H+ [periplasm] + L-Serine [periplasm] <=> H+ [cytosol] + L-Serine [cytosol] | several | - | SdaC [locus_489] or TdcC [locus_1719] | -
L-serine via sodium symport (periplasm) | Sodium [periplasm] + L-Serine [periplasm] => Sodium [cytosol] + L-Serine [cytosol] | several | - | SstT [locus_1746] | -
Sucrose transport via PEP:Pyr  (periplasm) | Phosphoenolpyruvate [cytosol] + Sucrose [periplasm] => Pyruvate [cytosol] + Sucrose 6-phosphate [cytosol] | several | - | Crr [locus_1410] and MurP [locus_1398] and PtsH [locus_1412] and PtsI [locus_1411] | -
Sulfoacetate transport via ABC system (periplasm) | ATP [cytosol] + H2O [cytosol] + Sulfoacetate [periplasm] => ADP [cytosol] + H+ [cytosol] + Phosphate [cytosol] + Sulfoacetate [cytosol] | several | - | SsuA [locus_233] and SsuB [locus_230] and SsuC [locus_231] | -
Thiol:disulfide reductase (DsbG) | Fused thiol:disulfide interchange protein (reduced) [cytosol] + Periplasmic disulfide isomerase/thiol-disulphide oxidase (oxidized) [periplasm] => Fused thiol:disulfide interchange protein (oxidized) [cytosol] + Periplasmic disulfide isomerase/thiol-disulphide oxidase (reduced) [periplasm] | several | - | DsbD [locus_1167] and DsbG [locus_3288] | -
D-tartrate transport via proton symport (3 H) (periplasm) | 3 H+ [periplasm] + D-tartrate [periplasm] => 3 H+ [cytosol] + D-tartrate [cytosol] | several | - | DcuB [locus_1152] | -
Taurine transport via ABC system (periplasm) | ATP [cytosol] + H2O [cytosol] + Taurine [periplasm] => ADP [cytosol] + H+ [cytosol] + Phosphate [cytosol] + Taurine [cytosol] | several | 3.6.3.36 | TauA [locus_4316] and TauB [locus_4317] and TauC [locus_4318] | -
Thymidine transport in via proton symport (periplasm) | H+ [periplasm] + Thymidine [periplasm] => H+ [cytosol] + Thymidine [cytosol] | several | - | NupC [locus_812] or NupG [locus_2227] | -
Thymidine transport in via proton symport (periplasm) | H+ [periplasm] + Thymidine [periplasm] <=> H+ [cytosol] + Thymidine [cytosol] | several | - | XapB [locus_1423] | -
Thiamine transport via ABC system (periplasm) | ATP [cytosol] + H2O [cytosol] + Thiamin [periplasm] => ADP [cytosol] + H+ [cytosol] + Phosphate [cytosol] + Thiamin [cytosol] | several | - | ThiB [locus_1572] and ThiP [locus_1573] and ThiQ [locus_1574] | -
Thiol:disulfide reductase (DsbC) | Protein disulfide isomerase II (oxidized) [periplasm] + Fused thiol:disulfide interchange protein (reduced) [cytosol] => Protein disulfide isomerase II (reduced) [periplasm] + Fused thiol:disulfide interchange protein (oxidized) [cytosol] | several | - | DsbC [locus_2154] and DsbD [locus_1167] | -
Thymine transport out via proton antiport (periplasm) | H+ [periplasm] + Thymine [cytosol] => H+ [cytosol] + Thymine [periplasm] | several | - | - | -
L-tyrosine reversible transport via proton symport (periplasm) | H+ [periplasm] + L-Tyrosine [periplasm] <=> H+ [cytosol] + L-Tyrosine [cytosol] | several | - | YddG [locus_3929] or TyrP [locus_2044] or AroP [locus_1525] or PheP [locus_4168] | -
Trehalose transport via PEP:Pyr PTS (periplasm) | Phosphoenolpyruvate [cytosol] + Trehalose [periplasm] => Pyruvate [cytosol] + Alpha,alpha'-Trehalose 6-phosphate [cytosol] | several | 2.7.1.69 | Crr [locus_1410] and PtsH [locus_1412] and PtsI [locus_1411] and TreB [locus_3427] | -
L-tryptophan reversible transport via proton symport (periplasm) | H+ [periplasm] + L-Tryptophan [periplasm] <=> H+ [cytosol] + L-Tryptophan [cytosol] | several | - | Mtr [locus_1673] or TnaB [locus_1840] or YddG [locus_3929] or AroP [locus_1525] | -
Uracil transport in via proton symport (periplasm) | H+ [periplasm] + Uracil [periplasm] => H+ [cytosol] + Uracil [cytosol] | several | - | UraA [locus_1338] | -
Uracil transport in via proton symport (periplasm) | H+ [periplasm] + Uracil [periplasm] <=> H+ [cytosol] + Uracil [cytosol] | several | - | RutG [locus_3810] | -
Urea transport via facilitate diffusion (periplasm) | Urea [periplasm] <=> Urea [cytosol] | several | - | GlpF [locus_2874] | -
Uridine transport in via proton symport (periplasm) | H+ [periplasm] + Uridine [periplasm] => H+ [cytosol] + Uridine [cytosol] | several | - | NupC [locus_812] or NupG [locus_2227] | -
Uridine transport in via proton symport (periplasm) | H+ [periplasm] + Uridine [periplasm] <=> H+ [cytosol] + Uridine [cytosol] | several | - | XapB [locus_1423] | -
L-valine transport via ABC system (periplasm) | ATP [cytosol] + H2O [cytosol] + L-Valine [periplasm] => ADP [cytosol] + H+ [cytosol] + Phosphate [cytosol] + L-Valine [cytosol] | several | - | LivF [locus_3969] and LivG [locus_3968] and LivH [locus_3966] and LivJ [locus_3962] and LivM [locus_3967] | -
L-valine reversible transport via proton symport (periplasm) | H+ [periplasm] + L-Valine [periplasm] <=> H+ [cytosol] + L-Valine [cytosol] | several | - | BrnQ [locus_2276] or (YgaH [locus_369] and YgaZ [locus_368]) | -
Xanthine transport in via proton symport (periplasm) | H+ [periplasm] + Xanthine [periplasm] => H+ [cytosol] + Xanthine [cytosol] | several | - | XanP [locus_1899] or XanQ [locus_2142] | -
Xanthine reversible transport (periplasm) | Xanthine [periplasm] <=> Xanthine [cytosol] | several | - | - | -
Xanthosine transport via proton symport (periplasm) | H+ [periplasm] + Xanthosine [periplasm] <=> H+ [cytosol] + Xanthosine [cytosol] | several | - | XapB [locus_1423] | -
L-xylulose transport in via proton symport (periplasm) | H+ [periplasm] + L-Xylulose [periplasm] => H+ [cytosol] + L-Xylulose [cytosol] | several | - | YiaM [locus_2982] and YiaN [locus_2983] and YiaO [locus_2984] | -
D-xylose transport via ABC system (periplasm) | ATP [cytosol] + H2O [cytosol] + D-Xylose [periplasm] => ADP [cytosol] + H+ [cytosol] + Phosphate [cytosol] + D-Xylose [cytosol] | several | - | XylF [locus_2971] and XylG [locus_2972] and XylH [locus_2973] | -
D-xylose transport in via proton symport (periplasm) | H+ [periplasm] + D-Xylose [periplasm] => H+ [cytosol] + D-Xylose [cytosol] | several | - | XylE [locus_1047] | -
D-arabinose transport via ABC system (periplasm) | D Arabinose [periplasm] + ATP [cytosol] + H2O [cytosol] => ADP [cytosol] + D Arabinose [cytosol] + H+ [cytosol] + Phosphate [cytosol] | several | - | AraF [locus_2036] and AraG [locus_2035] and AraH [locus_2034] | -
D-arabinose transport via proton symport (periplasm) | D Arabinose [periplasm] + H+ [periplasm] <=> D Arabinose [cytosol] + H+ [cytosol] | several | - | AraE [locus_534] | -
D-arabinose transport via proton symport (periplasm) | D Arabinose [periplasm] + H+ [periplasm] => D Arabinose [cytosol] + H+ [cytosol] | several | - | YdeA [locus_3493] | -
L-arabinose transport via ABC system (periplasm) | L-Arabinose [periplasm] + ATP [cytosol] + H2O [cytosol] => ADP [cytosol] + L-Arabinose [cytosol] + H+ [cytosol] + Phosphate [cytosol] | several | 3.6.3.17 | AraF [locus_2036] and AraG [locus_2035] and AraH [locus_2034] | -
L-arabinose transport via proton symport (periplasm) | L-Arabinose [periplasm] + H+ [periplasm] <=> L-Arabinose [cytosol] + H+ [cytosol] | several | - | AraE [locus_534] | -
L-arabinose transport via proton antiport (periplasm) | L-Arabinose [cytosol] + H+ [periplasm] => L-Arabinose [periplasm] + H+ [cytosol] | several | - | YdeA [locus_3493] | -
Lysine/Cadaverine antiporter (periplasm) | 1,5-Diaminopentane [cytosol] + H+ [periplasm] + L-Lysine [periplasm] => 1,5-Diaminopentane [periplasm] + H+ [cytosol] + L-Lysine [cytosol] | several | - | CadB [locus_1163] | -
L-lysine transport out via proton antiport (cytoplasm to periplasm) | H+ [periplasm] + L-Lysine [cytosol] => H+ [cytosol] + L-Lysine [periplasm] | several | - | ArgO [locus_2185] | -
L-lysine transport via ABC system (periplasm) | ATP [cytosol] + H2O [cytosol] + L-Lysine [periplasm] => ADP [cytosol] + H+ [cytosol] + L-Lysine [cytosol] + Phosphate [cytosol] | several | 3.6.3.21 | ArgT [locus_899] and HisM [locus_902] and HisP [locus_903] and HisQ [locus_901] | -
L-lysine transport in via proton symport (periplasm) | H+ [periplasm] + L-Lysine [periplasm] => H+ [cytosol] + L-Lysine [cytosol] | several | - | LysP [locus_2530] | -
Citrate transport out via proton antiport (periplasm) | Citrate [cytosol] + H+ [periplasm] => Citrate [periplasm] + H+ [cytosol] | several | - | - | -
Citrate transport via succinate antiport (periplasm) | Citrate [periplasm] + Succinate [cytosol] => Citrate [cytosol] + Succinate [periplasm] | several | - | CitT [locus_3297] | -
Succinate transport via proton symport (2 H) (periplasm) | 2 H+ [periplasm] + Succinate [periplasm] => 2 H+ [cytosol] + Succinate [cytosol] | several | - | DctA [locus_2928] | -
Succinate:aspartate antiporter (periplasm) | L-Aspartate [periplasm] + Succinate [cytosol] => L-Aspartate [cytosol] + Succinate [periplasm] | several | - | DcuA [locus_1169] or DcuB [locus_1152] or DcuC [locus_3306] | - Closed in the default model.
Succintate transport via proton symport (3 H) (periplasm) | 3 H+ [periplasm] + Succinate [periplasm] => 3 H+ [cytosol] + Succinate [cytosol] | several | - | DcuB [locus_1152] or DcuA [locus_1169] | -
Succinate transport out via proton antiport (periplasm) | H+ [periplasm] + Succinate [cytosol] => H+ [cytosol] + Succinate [periplasm] | several | - | - | -
Tartrate/succinate antiporter (periplasm) | Succinate [cytosol] + L-tartrate [periplasm] <=> Succinate [periplasm] + L-tartrate [cytosol] | several | - | TtdT [locus_1773] | -
Succinate:fumarate antiporter (periplasm) | Fumarate [periplasm] + Succinate [cytosol] => Fumarate [cytosol] + Succinate [periplasm] | several | - | DcuB [locus_1152] or DcuC [locus_3306] or DcuA [locus_1169] | - Closed in the default model.
Succinate:malate antiporter (periplasm) | L-Malate [periplasm] + Succinate [cytosol] => L-Malate [cytosol] + Succinate [periplasm] | several | - | DcuA [locus_1169] or DcuB [locus_1152] or DcuC [locus_3306] | - Closed in the default model.
L-malate transport out via proton antiport (periplasm) | H+ [periplasm] + L-Malate [cytosol] => H+ [cytosol] + L-Malate [periplasm] | several | - | - | -
Malate transport via proton symport (2 H) (periplasm) | 2 H+ [periplasm] + L-Malate [periplasm] => 2 H+ [cytosol] + L-Malate [cytosol] | several | - | DctA [locus_2928] | -
Malate transport via proton symport (3 H) (periplasm) | 3 H+ [periplasm] + L-Malate [periplasm] => 3 H+ [cytosol] + L-Malate [cytosol] | several | - | DcuB [locus_1152] or DcuA [locus_1169] | -
Succinate:D-tartrate antiporter (periplasm) | Succinate [cytosol] + D-tartrate [periplasm] => Succinate [periplasm] + D-tartrate [cytosol] | several | - | DcuB [locus_1152] | - Closed in the default model.
L-cysteine export via ABC system (cytoplasm to periplasm) | ATP [cytosol] + L-Cysteine [cytosol] + H2O [cytosol] => ADP [cytosol] + L-Cysteine [periplasm] + H+ [cytosol] + Phosphate [cytosol] | several | 3.6.3.21 | CydC [locus_179] and CydD [locus_180] | -
L-cysteine uptake via ABC system (periplasm) | ATP [cytosol] + L-Cysteine [periplasm] + H2O [cytosol] => ADP [cytosol] + L-Cysteine [cytosol] + H+ [cytosol] + Phosphate [cytosol] | several | 3.6.3.21 | - | -
L-cysteine export via facilitated transport | L-Cysteine [cytosol] => L-Cysteine [periplasm] | several | - | EamB [locus_1251] or EamA [locus_3498] | -
D-carnitine transport via ABC system (periplasm) | ATP [cytosol] + D-Carnitine [periplasm] + H2O [cytosol] => ADP [cytosol] + D-Carnitine [cytosol] + H+ [cytosol] + Phosphate [cytosol] | several | - | ProV [locus_361] and ProW [locus_362] and ProX [locus_363] | -
D-carnitine outward transport (H+ antiport) | D-Carnitine [periplasm] + H+ [periplasm] <=> D-Carnitine [cytosol] + H+ [cytosol] | several | - | ProP [locus_1140] | -
L-carnitine/D-carnitine antiporter (periplasm) | D-Carnitine [cytosol] + L-Carnitine [periplasm] => D-Carnitine [periplasm] + L-Carnitine [cytosol] | several | - | CaiT [locus_1600] | -
Formate transport via proton symport (uptake only, periplasm) | Formate [periplasm] + H+ [periplasm] => Formate [cytosol] + H+ [cytosol] | several | - | FocA [locus_199] or FocB [locus_1343] | -
Formate transport via diffusion (cytoplasm to periplasm) | Formate [cytosol] => Formate [periplasm] | several | - | FocA [locus_199] or FocB [locus_1343] | -
Glutathione export via ABC system (cytoplasm to periplasm) | ATP [cytosol] + Reduced glutathione [cytosol] + H2O [cytosol] => ADP [cytosol] + Reduced glutathione [periplasm] + H+ [cytosol] + Phosphate [cytosol] | several | - | CydC [locus_179] and CydD [locus_180] | -
Reduced glutathione via ABC system (periplasm) | ATP [cytosol] + Reduced glutathione [periplasm] + H2O [cytosol] => ADP [cytosol] + Reduced glutathione [cytosol] + H+ [cytosol] + Phosphate [cytosol] | several | - | GsiA [locus_121] and GsiB [locus_122] and GsiC [locus_123] and GsiD [locus_124] | -
Indole transport via proton symport, irreversible (periplasm) | H+ [cytosol] + Indole [cytosol] => H+ [periplasm] + Indole [periplasm] | several | - | (AcrE [locus_3610] and AcrF [locus_3611]) and TolC [locus_3669] | -
Indole transport via proton symport, reversible (periplasm) | H+ [periplasm] + Indole [periplasm] <=> H+ [cytosol] + Indole [cytosol] | several | - | Mtr [locus_1673] | -
Lactose transport via proton aniport (periplasm) | H+ [periplasm] + Lactose [cytosol] => H+ [cytosol] + Lactose [periplasm] | several | - | SetB [locus_2514] or SetA [locus_1568] or YdeA [locus_3493] | -
Lactose transport via proton symport (periplasm) | H+ [periplasm] + Lactose [periplasm] <=> H+ [cytosol] + Lactose [cytosol] | several | - | LacY [locus_3720] | -
Melibiose transport in via symport (periplasm) | H+ [periplasm] + Melibiose [periplasm] => H+ [cytosol] + Melibiose [cytosol] | several | - | MelB [locus_1149] | -
Melibiose transport in via antiport (periplasm) | H+ [periplasm] + Melibiose [cytosol] => H+ [cytosol] + Melibiose [periplasm] | several | - | YdeA [locus_3493] | -
Spermidine transport via ABC system (periplasm) | ATP [cytosol] + H2O [cytosol] + Spermidine [periplasm] => ADP [cytosol] + H+ [cytosol] + Phosphate [cytosol] + Spermidine [cytosol] | several | 3.6.3.31 | (PotA [locus_2804] and PotB [locus_2803] and PotC [locus_2802] and PotD [locus_2801]) or (YdcS [locus_3525] and YdcT [locus_3524] and YdcU [locus_3523] and YdcV [locus_3522]) | -
Spermidine transport out via proton antiport (periplasm) | H+ [periplasm] + Spermidine [cytosol] => H+ [cytosol] + Spermidine [periplasm] | several | - | MdtI [locus_791] and MdtJ [locus_790] | -
L-threonine transport via ABC system (periplasm) | ATP [cytosol] + H2O [cytosol] + L-Threonine [periplasm] => ADP [cytosol] + H+ [cytosol] + Phosphate [cytosol] + L-Threonine [cytosol] | several | - | LivF [locus_3969] and LivG [locus_3968] and LivH [locus_3966] and LivJ [locus_3962] and LivM [locus_3967] | -
L-threonine efflux transport via proton antiport (periplasm) | H+ [periplasm] + L-Threonine [cytosol] => H+ [cytosol] + L-Threonine [periplasm] | several | - | RhtA [locus_105] or RhtC [locus_3118] | -
L-threonine reversible transport via proton symport (periplasm) | H+ [periplasm] + L-Threonine [periplasm] <=> H+ [cytosol] + L-Threonine [cytosol] | several | - | TdcC [locus_1719] | -
L-threonine  via sodium symport (periplasm) | Sodium [periplasm] + L-Threonine [periplasm] => Sodium [cytosol] + L-Threonine [cytosol] | several | - | SstT [locus_1746] | -